Organism: Saccharomyces cerevisiae (strain ATCC 204508 / S288c) (Baker's yeast)

Member: Glutamate synthase [NADH], gene GLT1 (YDL171C), UniProt Q12680, EC 1.4.1.14
  2 L-glutamate + NAD(+) = L-glutamine + 2-oxoglutarate + NADH + H(+) [RHEA:13753] PMID:4362465, PMID:7047525, PMID:7836314
  Cofactors: [3Fe-4S] cluster, FAD, FMN
  Regulation: Inhibited by homocysteine sulfonamide.

Pathway: nitrogen metabolism (energy metabolism) in Saccharomyces cerevisiae (strain ATCC 204508 / S288c) (Baker's yeast).
